Pathway figure: mTOR: from growth signal integration to cancer, diabetes and ageing
Paper: mTOR: from growth signal integration to cancer, diabetes and ageing. Roberto Zoncu, et al. Nat Rev Mol Cell Biol. ;12(1):21-35. PMC3390257, F2
Candidate Homo sapiens genes, from OCR of the figure and alias matching: PTEN, IRS1, PDK1, GSK3B, TSC1, TSC2, RHEB, EIF4B, SESN1, SESN2, YY1

Caption: mTORC1 promotes translation (A) and inhibits autophagy (B), by integrating nutrient signals generated by amino acids (C), growth factor signals relayed by the insulin and insulin-like growth factors (D), energy signals acting through AMP-activated kinase (AMPK) (E) and various stressors including hypoxia (F) and DNA damage (G). A first level of integration occurs at the level of the Tuberous Sclerosis Complex (TSC). Akt and extracellular regulated kinase (ERK) 1/2 phosphorylate and inhibit TSC, while AMPK, glycogen synthase kinase (GSK) 3-beta and hypoxic factor REDD1 activate it. A second level of integration occurs at the lysosome: the Rag GTPases (held in place by the p18/p14/MP1 ragulator) recruit mTORC1 to the lysosomal surface in response to amino acids; in turn, lysosomal recruitment enables mTORC1 to interact with GTP-bound Rheb, the end point of growth factor, energy and stress inputs. Growth factor receptors activate mTORC2, probably via Ras, near the plasma membrane, where mTORC2 may be recruited through binding of mSin1 to phospholipids. Because of its role in phosphorylating and activating Akt, mTORC2 forms a core component of the PI3K pathway.
